Acrolein
Cavia porcellus, Comparative Toxicogenomics Database, MeSH D000171

Acrolein results in increased activity of protein:
- TRPA1 (PMID 18568077)
